Network: HPRT1 deficiency in hypoxanthine metabolism
KEGG network element N01423, Homo sapiens
Type: Reference

Definition:
Hypoxanthine -- XDH -> Urate

Steps:
1. Hypoxanthine is converted or moved to Urate by XDH.

Metabolites:
* Hypoxanthine (C00262)
* Urate (C00366)

Genes:
* XDH; xanthine dehydrogenase (GeneID 7498)

Network maps:
* Purine salvage pathway (nt06027)

Pathways:
* Purine metabolism (hsa00230)

References:
* Torres RJ and Puig JG. Hypoxanthine-guanine phosophoribosyltransferase (HPRT) deficiency: Lesch-Nyhan syndrome. Orphanet J Rare Dis 2:48 (2007) doi:10.1186/1750-1172-2-48
